Relations of Homo sapiens MIR3619 in Comparative Toxicogenomics Database, through Pathway Commons

MIR3619 is affected by aflatoxin B1 [PMID 30157460]; benzo[a]pyrene [PMID 30157460]; benzo[e]pyrene [PMID 30157460]; methapyrilene [PMID 30157460].